purine deoxyribonucleosides salvage

Organism: Homo sapiens
Source: HumanCyc 17.1

Reactions in order:
1. ATP + 2'-deoxyguanosine => ADP + H+ + dGMP (EC 2.7.1.113, 2.7.1.145, 2.7.1.74; DEOXYGUANOSINE-KINASE-RXN)
   enzyme: 2'-deoxyguanosine kinase (ATP), encoded by DCK; cofactors: Mg2+; evidence: experimental, PMID 3030413. Note: Despite of its name, deoxycytidine kinase catalyzes the phosphorylation of not only 2'-deoxycytidine but also 2'-deoxyadenosine and 2'-deoxyguanosine [PMID 3030413, 7494863]. The enzyme is a salvage-pathway enzyme, catalyzing the initial conversion of these three nucleosides into their monophosphate forms. It can utilize either ATP or UTP as phosphoryl donors, and based on comparison of in vitro kinetic data of cytarabine phosphorylation by both compounds it has been suggested that UTP is the in vivo relevant donor [PMID 2021937, 1406603]. In addition, the enzyme has the ability to phosphorylate deoxynucleosides of the non-physiological L-chirality [PMID 8385948]. The enzyme was shown to be a homodimer of identical 30 kDa subunits [PMID 2013338], and is located in the nucleus [PMID 9342341]. A cDNA encoding the enzyme has been isolated from a T-lymphoblast cDNA library and expressed in Escherichia coli. The cDNA was also transfecrted into murine L cells deficient for the enzyme, resulting in a 400-fold increase in 2'-deoxycytidine phosphorylating activity [PMID 1996353]. The gene has been assigned to chromosome 4 band q13.3-q21.1 [PMID 8406512]. The gene extends over more than 34 kilobases and the coding region is composed of 7 exons [PMID 8421671]. In addition to its normal function, the enzyme is responsible for the phosphorylation and pharmacological activation of several nucleoside analog prodrugs, including the anti-cancer drugs cytarabine, gemcitabine, cladribine and fludarabine and the anti-viral drugs lamivudine and emtracitabine [PMID 11830489, 11952160]. The crystal structures of the enzyme were determined as ternary complexes with the two enantiomeric forms of deoxyadenosine (D and L) as well as with multiple nucleoside analogs, and with either UDP or ADP bound to the donor site [PMID 12808445, 16421443, 17530837, 18377927].
   enzyme: 2'-deoxyguanosine kinase, encoded by DGUOK; cofactors: Mg2+; inhibited by dGTP, dGDP; evidence: experimental, PMID 8692979, 6295492. Note: In mammalian cells, the phosphorylation of purine deoxyribonucleosides is mediated predominantly by two deoxyribonucleoside kinases, cytosolic deoxycytidine kinase (HS08100) and mitochondrial deoxyguanosine kinase (HS03819). The mitochondrial deoxyguanosine kinase is responsible for phosphorylation of purine deoxyribonucleosides in the mitochondrial matrix. The enzyme has been purified from human placenta up to a specific activity of 10.3 nmol/min per mg protein and found to be homodimeric [PMID 6295492] (homologous proteins were also purified from beef liver [PMID 2845866] and bovine brain [PMID 7901204]). The purified enzymes phosphorylate 2'-deoxyguanosine and 2'-deoxyinosine with high affinity (Km < 25 μM) and 2'-deoxyadenosine with lower affinity (Km > 60 μM)|. A HS03819 cDNA has been isolated based on its similarity to the HS08100 gene (48% identity at the amino acid level) [PMID 8692979]. A different cDNA was amplified based on partial amino acid sequence [PMID 8706825]. Both cDNAs were expressed in Escherichia coli and purified, and the recombinant proteins exhibited the same substrate specificity as described for the native enzyme. The enzyme is also responsible for the phosphorylation of several purine deoxyribonucleoside analogs used in the treatment of lymphoproliferative disorders, and this phosphorylation is critical for the effectiveness of the analogs [PMID 2545209, 7901204, 12054684]. The gene has been localized to chromosome 2p13 [PMID 8975728]. Five alternative splice variants encoding four different protein isoforms have been described for this gene. Mutations in the gene cause depletion of mitochondrial DNA [PMID 12210798].
2. dGMP + ATP <=> dGDP + ADP (EC 2.7.4.12, 2.7.4.13; GMKALT-RXN)
   enzyme: dGMP kinase, encoded by GUK1; located in cytosol; evidence: experimental, PMID 8663313. Note: The human guanylate kinase (GUK) is encoded by the HS07104 gene. Although early work suggested the existence of three different gene loci coding for GUKs [PMID 177353] only one gene has been identified in the genome. Guanylate kinase enzymes have been purified from multiple organisms and tissues, including rat liver, mouse B-cell lymphoma, pig brain, bovine and human retina, human erythrocytes, and human peripheral blood lymphocytes [PMID 211390, 3024975, 8243671, 8097461, 8647247, 8663313]. A cDNA was isolated from human peripheral blood lymphocyte cDNA library and expressed in Escherichia coli as a His6 construct, and the recombinant protein was purified to homogeneity [PMID 8663313]. The gene was also cloned into a mammalian expression vector and used for transfection of BHK tk- (ts13) cells, which displayed high GMP kinase activity relative to control cells [PMID 8663313]. The chromosomal localization of of the HS07104 gene was determined to be 1q31-1q42 [PMID 8647247]. The enzyme catalyzes the phosphorylation of both GMP and dGMP [PMID 177353, 8663313]. Among the tested phosphate donors (ATP, dATP, GTP, CTP, and UTP), ATP and dATP were the best ones [PMID 3024975]. The gene lacks a subcellular targeting signal, and the enzyme was shown to be dispersed throughout the cytosol of retinal photoreceptor cells [PMID 6102093, 8647247]. It is expressed in most tissues that have been studied, with the highest levels found in heart, brain, skeletal muscle, lung, and pancreas [PMID 8663313].
3. dGDP + ATP => dGTP + ADP (EC 2.7.4.6; DGDPKIN-RXN)
   enzyme: Putative nucleoside diphosphate kinase, encoded by O60361
   enzyme: Nucleoside diphosphate kinase 7, encoded by NME7
   enzyme: Nucleoside diphosphate kinase homolog 5, encoded by NME5
   enzyme: Nucleoside diphosphate kinase 3, encoded by NME3
   enzyme: nucleoside diphosphate kinase, encoded by NME4; located in mitochondrion; evidence: experimental, PMID 9098850. Note: Nucleotide diphosphate (NDP) kinases are ubiquitious hexameric enzymes that catalyze the exchange of γ phosphates between nucleoside di and triphosphates. They all have a conserved histidine residue that is transiently phosphorylated during the catalytic reaction [PMID 9099850]. These enzymes play a vital role in maintaining a balance in cellular nucleoside phosphates. NDP kinases are localized to different cellular compartments. This novel enzyme was discovered by screening a human gastric cDNA library. It was found to localize to the mitochondria where it is associated with the mitochondrial membrane [PMID 10799505]. It may play a role in maintaining nucleoside phosphates for proper mitchondrial function.
   enzyme: dGDP kinase, encoded by NME1 + NME2; evidence: experimental, PMID 9924799. Note: The eukaryotic nucleoside diphosphate kinase is a hexamer composed of any combination of nucleoside diphosphate kinase A and nucleoside diphosphate kinase B subunits (most prokaryotes have a tetrameric enzyme). The subunits are encoded by the HS00300 and HS04463 genes, respectively, both of which are located on chromosome 17 [PMID 1988104, 8406509, 7685630, 8270257]. The enzyme is expressed ubiquitously [PMID 11998956]. The enzyme is multifunctional, and catalyzes the following biochemical reactions [PMID 12009894]: (1) Phosphotransferring activity from mainly ATP to cognate NDPs generating nucleoside triphosphates (NTPs). (2) Autophosphorylation activity from ATP and GTP. (3) Protein kinase (phosphotransferring) activity phosphorylating proteins such as myelin basic protein. Both subunits have been cloned, expressed in E. coli, and purified to homogeneity [PMID 9488696]. nucleoside diphosphate kinase A has been crystallized [PMID 11835509]. While NDP kinase can function to provide NTPs as a housekeeping enzyme, it also has some other functions. NDK-A and -B were shown to be identical to the tumor suppressor proteins nm23-H1 and nm23-H2, respectively. The proteins have been demonstrated to be powerful metastasis suppressors [PMID 2509941, 7916650, 9513729, 11776896, 11319942, 11918081]. In addition, the proteins may play a role in signal transduction [PMID 12848342, 12848341]. The enzyme has been found as a key molecule in breast tumor angiogenesis [PMID 18851697]. Mutations in the genes were linked to several types of tumors [PMID 2015608, 11960382, 12452062, 12174914, 12405283, 12137595].
   enzyme: Nucleoside diphosphate kinase 6, encoded by NME6
4. 2'-deoxyadenosine + ATP => ADP + dAMP + H+ (EC 2.7.1.145, 2.7.1.74, 2.7.1.76; DEOXYADENOSINE-KINASE-RXN)
   enzyme: 2'-deoxyadenosine kinase, encoded by DGUOK; cofactors: Mg2+; inhibited by dGTP, dGDP; evidence: experimental, PMID 8692979, 8706825, 6295492. Note: In mammalian cells, the phosphorylation of purine deoxyribonucleosides is mediated predominantly by two deoxyribonucleoside kinases, cytosolic deoxycytidine kinase (HS08100) and mitochondrial deoxyguanosine kinase (HS03819). The mitochondrial deoxyguanosine kinase is responsible for phosphorylation of purine deoxyribonucleosides in the mitochondrial matrix. The enzyme has been purified from human placenta up to a specific activity of 10.3 nmol/min per mg protein and found to be homodimeric [PMID 6295492] (homologous proteins were also purified from beef liver [PMID 2845866] and bovine brain [PMID 7901204]). The purified enzymes phosphorylate 2'-deoxyguanosine and 2'-deoxyinosine with high affinity (Km < 25 μM) and 2'-deoxyadenosine with lower affinity (Km > 60 μM)|. A HS03819 cDNA has been isolated based on its similarity to the HS08100 gene (48% identity at the amino acid level) [PMID 8692979]. A different cDNA was amplified based on partial amino acid sequence [PMID 8706825]. Both cDNAs were expressed in Escherichia coli and purified, and the recombinant proteins exhibited the same substrate specificity as described for the native enzyme. The enzyme is also responsible for the phosphorylation of several purine deoxyribonucleoside analogs used in the treatment of lymphoproliferative disorders, and this phosphorylation is critical for the effectiveness of the analogs [PMID 2545209, 7901204, 12054684]. The gene has been localized to chromosome 2p13 [PMID 8975728]. Five alternative splice variants encoding four different protein isoforms have been described for this gene. Mutations in the gene cause depletion of mitochondrial DNA [PMID 12210798].
   enzyme: 2'-deoxyadenosine kinase (ATP), encoded by DCK; cofactors: Mg2+; evidence: experimental, PMID 3030413. Note: Despite of its name, deoxycytidine kinase catalyzes the phosphorylation of not only 2'-deoxycytidine but also 2'-deoxyadenosine and 2'-deoxyguanosine [PMID 3030413, 7494863]. The enzyme is a salvage-pathway enzyme, catalyzing the initial conversion of these three nucleosides into their monophosphate forms. It can utilize either ATP or UTP as phosphoryl donors, and based on comparison of in vitro kinetic data of cytarabine phosphorylation by both compounds it has been suggested that UTP is the in vivo relevant donor [PMID 2021937, 1406603]. In addition, the enzyme has the ability to phosphorylate deoxynucleosides of the non-physiological L-chirality [PMID 8385948]. The enzyme was shown to be a homodimer of identical 30 kDa subunits [PMID 2013338], and is located in the nucleus [PMID 9342341]. A cDNA encoding the enzyme has been isolated from a T-lymphoblast cDNA library and expressed in Escherichia coli. The cDNA was also transfecrted into murine L cells deficient for the enzyme, resulting in a 400-fold increase in 2'-deoxycytidine phosphorylating activity [PMID 1996353]. The gene has been assigned to chromosome 4 band q13.3-q21.1 [PMID 8406512]. The gene extends over more than 34 kilobases and the coding region is composed of 7 exons [PMID 8421671]. In addition to its normal function, the enzyme is responsible for the phosphorylation and pharmacological activation of several nucleoside analog prodrugs, including the anti-cancer drugs cytarabine, gemcitabine, cladribine and fludarabine and the anti-viral drugs lamivudine and emtracitabine [PMID 11830489, 11952160]. The crystal structures of the enzyme were determined as ternary complexes with the two enantiomeric forms of deoxyadenosine (D and L) as well as with multiple nucleoside analogs, and with either UDP or ADP bound to the donor site [PMID 12808445, 16421443, 17530837, 18377927].
5. dAMP + ATP => ADP + dADP (EC 2.7.4.13, 2.7.4.11; DEOXYADENYLATE-KINASE-RXN)
   enzyme: dAMP kinase, encoded by AK5; located in cytosol; evidence: experimental, PMID 10215863. Note: Human tissues contain eight isozymes of adenylate kinase (AK) named AK1–8 [PMID 21080915]. The HS07943 gene was cloned and expressed in Escherichia coli, and the recombinant protein was purified and characterized [PMID 10215863]. While most kinetic studies of the AKs have been performed with AMP as the substrate [PMID 2542324, 8843353, 2478555, 9813319], it has been shown that at least a few of them can also phosphorylate dAMP. Chicken AK1 and bovine AK3 have been reported to phosphorylate dAMP at a lower efficiency (10–40% relative to AMP phosphorylation) [PMID 8224235, 6244157]. AK5 catalyzes the phosphorylation of AMP and dAMP with equal efficiency. When GTP is used as the phosphate donor, the enzyme can also accept CMP as substrate [PMID 10215863]. AK6 phosphorylates AMP and dAMP, as well as CMP and dCMP [PMID 15630091]. AK7 and AK8 phosphorylate AMP, CMP, dAMP and dCMP with ATP as the phosphate donor, and also AMP, CMP and dCMP with GTP as the phosphate donor [PMID 10215863]. Difference among the AK isozymes also occur regarding the phosphate donor. AK1 and AK2 use ATP, CTP, GTP, UTP, and ITP [PMID 5940], AK3 can use only GTP and ITP [PMID 5940], AK4 has been tested only with ATP [PMID 9813319], and AK5, which was tested with ATP, GTP, CTP, and UTP, can only use ATP and GTP [PMID 10215863]. AK1,AK5, AK7 and AK8 are cytosolic [PMID 8647254, 10215863]; AK2, AK3 and most likely AK4 are located in the mitochondria [PMID 8647254, 9813319], and AK6 is located in the nucleus [PMID 15630091]. The AKs are expressed in most tissues that have been investigated, although the expression levels of the individual isoforms differ. AK1 mRNA is present at high levels in skeletal muscle, brain, and erythrocytes. AK2 mRNA is present in liver, kidney, spleen, muscle, and pancreas. AK3 mRNA is detected in liver and heart, AK4 mRNA (in rat) is expressed mainly in neurons located in several regions of the CNS and in the liver [PMID 8468325, 9434148], and AK5 mRNA has been detected only in brain, although it is most likely also present in corneal stroma and breast, since two expressed sequence tag clones were derived from these tissues [PMID 10215863].
6. dADP + ATP => ADP + dATP (EC 2.7.4.6; DADPKIN-RXN)
   enzyme: Nucleoside diphosphate kinase homolog 5, encoded by NME5
   enzyme: Nucleoside diphosphate kinase 6, encoded by NME6
   enzyme: nucleoside diphosphate kinase, encoded by NME4; located in mitochondrion; evidence: experimental, PMID 9098850. Note: Nucleotide diphosphate (NDP) kinases are ubiquitious hexameric enzymes that catalyze the exchange of γ phosphates between nucleoside di and triphosphates. They all have a conserved histidine residue that is transiently phosphorylated during the catalytic reaction [PMID 9099850]. These enzymes play a vital role in maintaining a balance in cellular nucleoside phosphates. NDP kinases are localized to different cellular compartments. This novel enzyme was discovered by screening a human gastric cDNA library. It was found to localize to the mitochondria where it is associated with the mitochondrial membrane [PMID 10799505]. It may play a role in maintaining nucleoside phosphates for proper mitchondrial function.
   enzyme: Nucleoside diphosphate kinase 7, encoded by NME7
   enzyme: Putative nucleoside diphosphate kinase, encoded by O60361
   enzyme: dADP kinase, encoded by NME1 + NME2; evidence: experimental, PMID 9924799. Note: The eukaryotic nucleoside diphosphate kinase is a hexamer composed of any combination of nucleoside diphosphate kinase A and nucleoside diphosphate kinase B subunits (most prokaryotes have a tetrameric enzyme). The subunits are encoded by the HS00300 and HS04463 genes, respectively, both of which are located on chromosome 17 [PMID 1988104, 8406509, 7685630, 8270257]. The enzyme is expressed ubiquitously [PMID 11998956]. The enzyme is multifunctional, and catalyzes the following biochemical reactions [PMID 12009894]: (1) Phosphotransferring activity from mainly ATP to cognate NDPs generating nucleoside triphosphates (NTPs). (2) Autophosphorylation activity from ATP and GTP. (3) Protein kinase (phosphotransferring) activity phosphorylating proteins such as myelin basic protein. Both subunits have been cloned, expressed in E. coli, and purified to homogeneity [PMID 9488696]. nucleoside diphosphate kinase A has been crystallized [PMID 11835509]. While NDP kinase can function to provide NTPs as a housekeeping enzyme, it also has some other functions. NDK-A and -B were shown to be identical to the tumor suppressor proteins nm23-H1 and nm23-H2, respectively. The proteins have been demonstrated to be powerful metastasis suppressors [PMID 2509941, 7916650, 9513729, 11776896, 11319942, 11918081]. In addition, the proteins may play a role in signal transduction [PMID 12848342, 12848341]. The enzyme has been found as a key molecule in breast tumor angiogenesis [PMID 18851697]. Mutations in the genes were linked to several types of tumors [PMID 2015608, 11960382, 12452062, 12174914, 12405283, 12137595].
   enzyme: Nucleoside diphosphate kinase 3, encoded by NME3

Genes (13): DCK, DGUOK, GUK1, O60361, NME7, NME5, NME3, NME4, NME1, NME2, NME6, AK5, AK6

Identifier: PWY-7224
Pathway class: Metabolic Clusters; Purine Nucleotide Salvage
